Left side:
- 2-oxobutanoate: CHEBI:16763; formula C4H5O3, charge -1; SMILES CCC(=O)C(=O)[O-]
- L-histidine [L-histidine zwitterion]: CHEBI:57595; formula C6H9N3O2, charge 0; SMILES [NH3+][C@@H](Cc1c[nH]cn1)C(=O)[O-]
Right side:
- 3-(imidazol-5-yl)pyruvate: CHEBI:58133; formula C6H5N2O3, charge -1; SMILES O=C([O-])C(=O)Cc1cnc[nH]1
- (2S)-2-aminobutanoate [L-α-aminobutyrate zwitterion]: CHEBI:74359; formula C4H9NO2, charge 0; SMILES CC[C@H]([NH3+])C(=O)[O-]
Reaction SMILES (left to right): CCC(=O)C(=O)[O-].[NH3+][C@@H](CC1=CNC=N1)C(=O)[O-]>>O=C([O-])C(=O)CC1=CN=CN1.CC[C@H]([NH3+])C(=O)[O-]
Status: approved, chemically balanced.

Enzymes curated in Swiss-Prot (1 proteins, 1 organisms):
- Aedes aegypti (Yellowfever mosquito) (Culex aegypti): KAT, Kynurenine aminotransferase (Q17CS8; experimental; PMID:15556614)

Literature: PMID:15556614

These participants make up RHEA:66124: 2-oxobutanoate + L-histidine = 3-(imidazol-5-yl)pyruvate + (2S)-2-aminobutanoate
